MNXR96656: L-Cysteinylglycine (Cys-Gly) transport via ABC system (periplasm)

Reaction: H(+) (MNXM1) [side 1] + ADP (MNXM40333) [side 1] + L-cysteinylglycine (MNXM683) [side 1] + phosphate (MNXM9) [side 1] = ATP (MNXM3) [side 1] + L-cysteinylglycine (MNXM683) [side 2] + H2O (WATER) [side 1]
Mass and charge balanced. Transport between compartments.
Compounds:
- H(+) (MNXM1; mnx:PROTON), H, charge 1, SMILES [H+]
- ADP (MNXM40333; chebi:456216), C10H12N5O10P2, charge -3, SMILES NC1=NC=NC2=C1N=CN2[C@@H]1O[C@H](COP(=O)([O-])OP(=O)([O-])[O-])[C@@H](O)[C@H]1O
- L-cysteinylglycine (MNXM683; chebi:61694), C5H10N2O3S, charge 0, SMILES [NH3+][C@@H](CS)C(=O)NCC(=O)[O-]
- phosphate (MNXM9; chebi:43474), HO4P, charge -2, SMILES [H]OP(=O)([O-])[O-]
- ATP (MNXM3; chebi:30616), C10H12N5O13P3, charge -4, SMILES NC1=NC=NC2=C1N=CN2[C@@H]1O[C@H](COP(=O)([O-])OP(=O)([O-])OP(=O)([O-])[O-])[C@@H](O)[C@H]1O
- H2O (WATER; mnx:WATER), H2O, charge 0, SMILES [H]O[H]
EC numbers: 3.6.3.23 (Transferred entry: 7.4.2.6); 3.A.1.5.-

The same reaction in each source database:
- BiGG CGLYabcpp (L-Cysteinylglycine (Cys-Gly) transport via ABC system (periplasm)): ADP C10H12N5O10P2 [cytosol] + Cys Gly C5H10N2O3S [cytosol] + H+ [cytosol] + Phosphate [cytosol] = ATP C10H12N5O13P3 [cytosol] + H2O H2O [cytosol] + Cys Gly C5H10N2O3S [periplasm]
- BiGG DIPEPabc15 (Dipeptide transport via ABC system cgly): ADP C10H12N5O10P2 [cytosol] + Cys Gly C5H10N2O3S [cytosol] + H+ [cytosol] + Phosphate [cytosol] = ATP C10H12N5O13P3 [cytosol] + H2O H2O [cytosol] + Cys Gly C5H10N2O3S [extracellular]
- ModelSEED rxn05539 (oligopeptide-transporting ATPase; 3.6.3.23-RXN.ce.metaexp.CYS-GLY_CYS-GLY; ATP phosphohydrolase (oligopeptide-importing); Dipeptide transport via ABC system (cgly); L-Cysteinylglycine (Cys-Gly) transport via ABC system; oligopeptide permease): H2O [inside] + ATP [inside] + Cys-Gly [outside] = ADP [inside] + Phosphate [inside] + H+ [inside] + Cys-Gly [inside]
- ModelSEED rxn08210 (L-Cysteinylglycine (Cys-Gly) transport via ABC system (periplasm); ATP phosphohydrolase (oligopeptide-importing); CGLYabcpp; Dipeptide transport via ABC system (cgly); L-Cysteinylglycine (Cys-Gly) transport via ABC system; oligopeptide permease; oligopeptide-transporting ATPase): H2O [inside] + ATP [inside] + Cys-Gly [outside] = ADP [inside] + Phosphate [inside] + H+ [inside] + Cys-Gly [inside]
- VMH CGLYabc: Water [cytosol] + ATP [cytosol] + L-cysteinylglycine [extracellular] => h [cytosol] + ADP [cytosol] + hydrogenphosphate [cytosol] + L-cysteinylglycine [cytosol]
- VMH CGLYabcpp: Water [cytosol] + ATP [cytosol] + L-cysteinylglycine [periplasm] => h [cytosol] + ADP [cytosol] + hydrogenphosphate [cytosol] + L-cysteinylglycine [cytosol]
